MNXR164744: reaction in the MetaNetX namespace

Reaction: mitomycin A (MNXM1107808) = mitomycin C (MNXM62239)
Not balanced or not checked.
Compounds:
- mitomycin A (MNXM1107808; chebi:85412), C16H19N3O6, charge 0, SMILES COC1=C(C)C(=O)C2=C(C1=O)[C@@H](COC(N)=O)[C@@]1(OC)[C@H]3N[C@H]3CN21
- mitomycin C (MNXM62239; chebi:27504), C15H18N4O5, charge 0, SMILES CO[C@@]12[C@H](COC(N)=O)C3=C(C(=O)C(C)=C(N)C3=O)N1C[C@@H]1N[C@@H]12

The same reaction in each source database:
- MetaCyc RXN-20325: mitomycin A => mitomycin C
